Caption: Figure 3. Regulation of neuronal migration within the mammalian cerebral cortex by the Reelin/Rap1/N-cadherin pathway and other small GTPases. (A) Reelin signals through Rap1 (and its downstream enzymes Ral, Rac and Cdc42) and N-cadherin on neurons at the MMZ to polarize them toward the RMZ. Rab5 and Rab11 might also be involved. The subsequent glia-guided migration within the RMZ is independent of Reelin, Rap1 or N-cadherin. During this migration, the Reelin signal is downregulated (degradation of phosphorylated Dab1, downregulation of functional receptors) and N-cadherin is downregulated by the Rab7 pathway which may be a consequence of the downregulation of the Reelin pathway. When neurons reach the top of the RMZ, they undergo a final somal translocation. This final somal translocation could depend on the reduction of the Reelin signal or, alternatively, Reelin may induce a second set of intracellular signals in cells performing the final somal translocation as they are more mature than when they encountered Reelin for the first time in the RMZ and are in a different biological context. (B) In the absence of Reelin, Rap1 or N-cadherin, neurons are disoriented within the MMZ. Rab5 or Rab11 inhibition induces a similar phenotype. In the absence of Reelin or Rab7, the final somal translocation is also affected and could be, at least in part, a consequence of defective N-cadherin downregulation.
Paper: Polarization of migrating cortical neurons by Rap1 and N-cadherin. Yves Jossin. Small GTPases. 2011 Nov 1;2(6):322-328. PMC3337162, F3
Pathway figure: Polarization of migrating cortical neurons by Rap1 and N-cadherin
